Microbial and Genetic Resources for Cobalamin (Vitamin B12) Biosynthesis: From Ecosystems to Industrial Biotechnology
Microbial and Genetic Resources for Cobalamin (Vitamin B12) Biosynthesis: From Ecosystems to Industrial Biotechnology. Larissa Balabanova, et al. Int J Mol Sci. 2021 May;22(9):4522. PMC8123684, F1

Scheme of the aerobic, anaerobic and salvage cobalamin biosynthetic pathways: the aerobic pathway is shown for P. denitrificans or Sinorhizobium meliloti (the intermediates are outlined on the right), and the anaerobic pathway and its intermediates are outlined on the left for well-studied bacteria S. typhimurium, P. shermanii and B. megaterium; the structure of vitamin B12 with the lower ligand 5,6-dimethylbenzimidazole (DMB) and the upper ligand consisting of either 5′-deoxyadenosyl, methyl, hydroxyl or cyan group, with their respective names being adenosylcobalamin (AdoCbl), methylcobalamin (MeCbl), hydroxocobalamin (OHCbl) and cyanocobalamin (CNCbl); the gene names are in blue, red, and black and used throughout this work. The anaerobic and aerobic cobalamin pathways are characterized by the early and late cobalt insertions, respectively. In the anaerobic pathway, CysG is a common enzyme for siroheme and cobalamin synthesis. Whilst decarboxylation of UroIII leads to the biosynthesis of hemes and chlorophylls, methylation of UroIII at C-2 and C-7 results in the synthesis of precorrin-2, that is also the last common intermediate in the synthesis of coenzyme F430 and siroheme [,,,].
